# UDP-glucuronate + Codeine <=> UDP + Codeine-6-glucuronide
KEGG reaction R08261

## Equation
UDP-glucuronate + Codeine <=> UDP + Codeine-6-glucuronide

## Compounds
* UDP (C00015, C9H14N2O12P2)
* UDP-glucuronate (C00167, C15H22N2O18P2)
* Codeine (C06174, C18H21NO3)
* Codeine-6-glucuronide (C16577, C24H29NO9)

## Substrate-product pairs
* UDP / UDP-glucuronate (RC00005)
* Codeine / Codeine-6-glucuronide (RC00049)

## Pathways
* Drug metabolism - cytochrome P450 (map00982)

## Enzymes
* glucuronosyltransferase (EC 2.4.1.17)

## Orthologs
* glucuronosyltransferase (UGT, K00699): human UGT2B11, UGT2A1, UGT2B28, UGT1A10, UGT1A8, UGT1A7, UGT1A6, UGT1A5, UGT1A9, UGT1A4, UGT1A1, UGT1A3, UGT2A2, UGT2B4, UGT2B7, UGT2B10, UGT2B15, UGT2B17, UGT2A3

## Comment
* UGT2B7
